Haecon_GEMv05: Pool reactions (part 1 of 2)
Organism: Haemonchus contortus
46 reactions and 2 genes.

- 1-acylglycerol-VLDL pool + H2O → glycerol + fatty acid-VLDL pool in the cytosol. 1-acylglycerol acylhydrolase (EC 3.1.1.23), encoded by V3C99_016068.
- 0.5 fatty acid-chylomicron pool + 0.5 fatty acid-VLDL pool → fatty acid-uptake pool in the extracellular. MAR00011, no gene assigned.
- fatty acid-uptake pool → 0.0001 (10Z)-heptadecenoic acid + 0.0001 (11Z,14Z)-eicosadienoic acid + 0.0001 (11Z,14Z,17Z)-eicosatrienoic acid + 0.0001 (13Z)-eicosenoic acid + 0.0001 (13Z)-octadecenoic acid + 0.0001 (13Z,16Z)-docosadienoic acid + 0.0001 (4Z,7Z,10Z,13Z,16Z)-DPA + 0.0001 (6Z,9Z)-octadecadienoic acid + 0.0001 (6Z,9Z,12Z,15Z,18Z)-TPA + 0.0001 (6Z,9Z,12Z,15Z,18Z,21Z)-THA + 0.0001 (7Z)-octadecenoic acid + 0.0001 (7Z)-tetradecenoic acid + 0.0001 (9E)-tetradecenoic acid + 0.0001 (9Z,12Z,15Z,18Z)-TTA + 0.0001 (9Z,12Z,15Z,18Z,21Z)-TPA + 0.0001 10,13,16,19-docosatetraenoic acid + 0.0001 10,13,16-docosatriynoic acid + 0.0001 12,15,18,21-tetracosatetraenoic acid + 0.0001 13,16,19-docosatrienoic acid + 0.0001 7-palmitoleic acid + 0.0001 8,11-eicosadienoic acid + 0.0001 9-eicosenoic acid + 0.0001 9-heptadecylenic acid + 0.0001 adrenic acid + 0.0082 arachidonate + 0.0001 behenic acid + 0.0001 cerotic acid + 0.0001 cis-cetoleic acid + 0.0001 cis-erucic acid + 0.0001 cis-gondoic acid + 0.0001 cis-vaccenic acid + 0.0041 DHA + 0.002 dihomo-gamma-linolenate + 0.0001 DPA + 0.0001 eicosanoate + 0.0001 elaidate + 0.001 EPA + 0.0001 gamma-linolenate + 0.0001 heneicosanoic acid + 0.0001 lauric acid + 0.0001 lignocerate + 0.1535 linoleate + 0.0092 linolenate + 0.0001 margaric acid + 0.0001 mead acid + 0.0338 myristic acid + 0.0001 nervonic acid + 0.0001 nonadecylic acid + 0.3837 oleate + 0.0001 omega-3-arachidonic acid + 0.3015 palmitate + 0.0522 palmitolate + 0.0001 pentadecylic acid + 0.0001 physeteric acid + 0.046 stearate + 0.0001 stearidonic acid + 0.0001 tricosanoic acid + 0.0001 tridecylic acid + 0.0001 ximenic acid in the extracellular. MAR00012, no gene assigned.
- 2 bile-PC pool + PC-LD pool + PE-LD pool → phospholipids extracellular pool in the extracellular. MAR00477, no gene assigned.
- fatty acid-LD-TG1 pool (liver tissue) → 0.0001 (10Z)-heptadecenoic acid + 0.0001 (11Z,14Z)-eicosadienoic acid + 0.0001 (11Z,14Z,17Z)-eicosatrienoic acid + 0.0001 (13Z)-eicosenoic acid + 0.0001 (13Z)-octadecenoic acid + 0.0001 (13Z,16Z)-docosadienoic acid + 0.0001 (4Z,7Z,10Z,13Z,16Z)-DPA + 0.0001 (6Z,9Z)-octadecadienoic acid + 0.0001 (6Z,9Z,12Z,15Z,18Z)-TPA + 0.0001 (6Z,9Z,12Z,15Z,18Z,21Z)-THA + 0.0001 (7Z)-octadecenoic acid + 0.0001 (7Z)-tetradecenoic acid + 0.0001 (9E)-tetradecenoic acid + 0.0001 (9Z,12Z,15Z,18Z)-TTA + 0.0001 (9Z,12Z,15Z,18Z,21Z)-TPA + 0.0001 10,13,16,19-docosatetraenoic acid + 0.0001 10,13,16-docosatriynoic acid + 0.0001 12,15,18,21-tetracosatetraenoic acid + 0.0001 13,16,19-docosatrienoic acid + 0.0001 7-palmitoleic acid + 0.0001 8,11-eicosadienoic acid + 0.0001 9-eicosenoic acid + 0.0001 9-heptadecylenic acid + 0.0001 adrenic acid + 0.0024 arachidonate + 0.0001 behenic acid + 0.0001 cerotic acid + 0.0001 cis-cetoleic acid + 0.0001 cis-erucic acid + 0.0001 cis-gondoic acid + 0.0208 cis-vaccenic acid + 0.0005 DHA + 0.0013 dihomo-gamma-linolenate + 0.0017 DPA + 0.0001 eicosanoate + 0.0001 elaidate + 0.0013 EPA + 0.0048 gamma-linolenate + 0.0001 heneicosanoic acid + 0.0001 lauric acid + 0.0001 lignocerate + 0.0741 linoleate + 0.0037 linolenate + 0.0001 margaric acid + 0.0001 mead acid + 0.0096 myristic acid + 0.0001 nervonic acid + 0.0001 nonadecylic acid + 0.122 oleate + 0.0001 omega-3-arachidonic acid + 0.64 palmitate + 0.0286 palmitolate + 0.0001 pentadecylic acid + 0.0001 physeteric acid + 0.082 stearate + 0.0028 stearidonic acid + 0.0001 tricosanoic acid + 0.0001 tridecylic acid + 0.0001 ximenic acid in the cytosol. MAR00685, no gene assigned. PMID 16137923.
- fatty acid-LD-PC pool (liver tissue) ⇌ 0.0005 (10Z)-heptadecenoic acid + 0.0005 (11Z,14Z)-eicosadienoic acid + 0.0005 (11Z,14Z,17Z)-eicosatrienoic acid + 0.0005 (13Z)-eicosenoic acid + 0.0005 (13Z)-octadecenoic acid + 0.0005 (13Z,16Z)-docosadienoic acid + 0.0039 (4Z,7Z,10Z,13Z,16Z)-DPA + 0.0005 (6Z,9Z)-octadecadienoic acid + 0.0005 (6Z,9Z,12Z,15Z,18Z)-TPA + 0.0005 (6Z,9Z,12Z,15Z,18Z,21Z)-THA + 0.0005 (7Z)-octadecenoic acid + 0.0005 (7Z)-tetradecenoic acid + 0.0005 (9E)-tetradecenoic acid + 0.0005 (9Z,12Z,15Z,18Z)-TTA + 0.0005 (9Z,12Z,15Z,18Z,21Z)-TPA + 0.0005 10,13,16,19-docosatetraenoic acid + 0.0005 10,13,16-docosatriynoic acid + 0.0005 12,15,18,21-tetracosatetraenoic acid + 0.0005 13,16,19-docosatrienoic acid + 0.0005 7-palmitoleic acid + 0.0005 8,11-eicosadienoic acid + 0.0005 9-eicosenoic acid + 0.0005 9-heptadecylenic acid + 0.0011 adrenic acid + 0.0709 arachidonate + 0.0005 behenic acid + 0.0005 cerotic acid + 0.0005 cis-cetoleic acid + 0.0005 cis-erucic acid + 0.0005 cis-gondoic acid + 0.0271 cis-vaccenic acid + 0.0252 DHA + 0.0228 dihomo-gamma-linolenate + 0.0056 DPA + 0.0005 eicosanoate + 0.0005 elaidate + 0.0109 EPA + 0.0036 gamma-linolenate + 0.0005 heneicosanoic acid + 0.0005 lauric acid + 0.0005 lignocerate + 0.2479 linoleate + 0.0047 linolenate + 0.0005 margaric acid + 0.0005 mead acid + 0.0054 myristic acid + 0.0005 nervonic acid + 0.0005 nonadecylic acid + 0.1143 oleate + 0.0178 omega-3-arachidonic acid + 0.2781 palmitate + 0.0105 palmitolate + 0.0005 pentadecylic acid + 0.0005 physeteric acid + 0.1271 stearate + 0.0026 stearidonic acid + 0.0005 tricosanoic acid + 0.0005 tridecylic acid + 0.0005 ximenic acid in the cytosol. MAR00688, no gene assigned. PMID 16137923.
- fatty acid-LD-SM pool (liver tissue) ⇌ 0.002 (10Z)-heptadecenoic acid + 0.002 (11Z,14Z)-eicosadienoic acid + 0.002 (11Z,14Z,17Z)-eicosatrienoic acid + 0.002 (13Z)-eicosenoic acid + 0.002 (13Z)-octadecenoic acid + 0.002 (13Z,16Z)-docosadienoic acid + 0.002 (4Z,7Z,10Z,13Z,16Z)-DPA + 0.002 (6Z,9Z)-octadecadienoic acid + 0.002 (6Z,9Z,12Z,15Z,18Z)-TPA + 0.002 (6Z,9Z,12Z,15Z,18Z,21Z)-THA + 0.002 (7Z)-octadecenoic acid + 0.002 (7Z)-tetradecenoic acid + 0.002 (9E)-tetradecenoic acid + 0.002 (9Z,12Z,15Z,18Z)-TTA + 0.002 (9Z,12Z,15Z,18Z,21Z)-TPA + 0.002 10,13,16,19-docosatetraenoic acid + 0.002 10,13,16-docosatriynoic acid + 0.002 12,15,18,21-tetracosatetraenoic acid + 0.002 13,16,19-docosatrienoic acid + 0.002 7-palmitoleic acid + 0.002 8,11-eicosadienoic acid + 0.002 9-eicosenoic acid + 0.002 9-heptadecylenic acid + 0.002 adrenic acid + 0.0136 arachidonate + 0.002 behenic acid + 0.002 cerotic acid + 0.002 cis-cetoleic acid + 0.002 cis-erucic acid + 0.002 cis-gondoic acid + 0.0453 cis-vaccenic acid + 0.003 DHA + 0.002 dihomo-gamma-linolenate + 0.002 DPA + 0.002 eicosanoate + 0.002 elaidate + 0.0068 EPA + 0.002 gamma-linolenate + 0.002 heneicosanoic acid + 0.002 lauric acid + 0.002 lignocerate + 0.025 linoleate + 0.0075 linolenate + 0.002 margaric acid + 0.002 mead acid + 0.011 myristic acid + 0.002 nervonic acid + 0.002 nonadecylic acid + 0.061 oleate + 0.002 omega-3-arachidonic acid + 0.557 palmitate + 0.0358 palmitolate + 0.002 pentadecylic acid + 0.002 physeteric acid + 0.138 stearate + 0.002 stearidonic acid + 0.002 tricosanoic acid + 0.002 tridecylic acid + 0.002 ximenic acid in the cytosol. MAR00692, no gene assigned. PMID 16137923.
- fatty acid pool ⇌ 0.0004 (10Z)-heptadecenoic acid + 0.0004 (11Z,14Z)-eicosadienoic acid + 0.0004 (11Z,14Z,17Z)-eicosatrienoic acid + 0.0004 (13Z)-eicosenoic acid + 0.0004 (13Z)-octadecenoic acid + 0.0004 (13Z,16Z)-docosadienoic acid + 0.0038 (4Z,7Z,10Z,13Z,16Z)-DPA + 0.0004 (6Z,9Z)-octadecadienoic acid + 0.0004 (6Z,9Z,12Z,15Z,18Z)-TPA + 0.0004 (6Z,9Z,12Z,15Z,18Z,21Z)-THA + 0.0004 (7Z)-octadecenoic acid + 0.0004 (7Z)-tetradecenoic acid + 0.0004 (9E)-tetradecenoic acid + 0.0004 (9Z,12Z,15Z,18Z)-TTA + 0.0004 (9Z,12Z,15Z,18Z,21Z)-TPA + 0.0004 10,13,16,19-docosatetraenoic acid + 0.0004 10,13,16-docosatriynoic acid + 0.0004 12,15,18,21-tetracosatetraenoic acid + 0.0004 13,16,19-docosatrienoic acid + 0.0004 7-palmitoleic acid + 0.0004 8,11-eicosadienoic acid + 0.0004 9-eicosenoic acid + 0.0004 9-heptadecylenic acid + 0.0014 adrenic acid + 0.1083 arachidonate + 0.0004 behenic acid + 0.0004 cerotic acid + 0.0004 cis-cetoleic acid + 0.0004 cis-erucic acid + 0.0004 cis-gondoic acid + 0.025 cis-vaccenic acid + 0.0278 DHA + 0.0215 dihomo-gamma-linolenate + 0.0059 DPA + 0.0004 eicosanoate + 0.0004 elaidate + 0.0116 EPA + 0.0029 gamma-linolenate + 0.0004 heneicosanoic acid + 0.0004 lauric acid + 0.0004 lignocerate + 0.1915 linoleate + 0.0084 linolenate + 0.0004 margaric acid + 0.0004 mead acid + 0.0133 myristic acid + 0.0004 nervonic acid + 0.0004 nonadecylic acid + 0.1545 oleate + 0.0115 omega-3-arachidonic acid + 0.222 palmitate + 0.0219 palmitolate + 0.0004 pentadecylic acid + 0.0004 physeteric acid + 0.1498 stearate + 0.0025 stearidonic acid + 0.0004 tricosanoic acid + 0.0004 tridecylic acid + 0.0004 ximenic acid in the cytosol. Fatty acid pool formation and breakdown, no gene assigned.
- fatty acid-LD-TG2 pool (liver tissue) → 0.0001 (10Z)-heptadecenoic acid + 0.0001 (11Z,14Z)-eicosadienoic acid + 0.0001 (11Z,14Z,17Z)-eicosatrienoic acid + 0.0001 (13Z)-eicosenoic acid + 0.0001 (13Z)-octadecenoic acid + 0.0001 (13Z,16Z)-docosadienoic acid + 0.0016 (4Z,7Z,10Z,13Z,16Z)-DPA + 0.0001 (6Z,9Z)-octadecadienoic acid + 0.0001 (6Z,9Z,12Z,15Z,18Z)-TPA + 0.0001 (6Z,9Z,12Z,15Z,18Z,21Z)-THA + 0.0001 (7Z)-octadecenoic acid + 0.0001 (7Z)-tetradecenoic acid + 0.0001 (9E)-tetradecenoic acid + 0.0001 (9Z,12Z,15Z,18Z)-TTA + 0.0001 (9Z,12Z,15Z,18Z,21Z)-TPA + 0.0001 10,13,16,19-docosatetraenoic acid + 0.0001 10,13,16-docosatriynoic acid + 0.0001 12,15,18,21-tetracosatetraenoic acid + 0.0001 13,16,19-docosatrienoic acid + 0.0001 7-palmitoleic acid + 0.0001 8,11-eicosadienoic acid + 0.0001 9-eicosenoic acid + 0.0001 9-heptadecylenic acid + 0.0032 adrenic acid + 0.0521 arachidonate + 0.0001 behenic acid + 0.0001 cerotic acid + 0.0001 cis-cetoleic acid + 0.0001 cis-erucic acid + 0.0001 cis-gondoic acid + 0.0217 cis-vaccenic acid + 0.0081 DHA + 0.0023 dihomo-gamma-linolenate + 0.0018 DPA + 0.0001 eicosanoate + 0.0001 elaidate + 0.0003 EPA + 0.003 gamma-linolenate + 0.0001 heneicosanoic acid + 0.0001 lauric acid + 0.0001 lignocerate + 0.281 linoleate + 0.0119 linolenate + 0.0001 margaric acid + 0.0001 mead acid + 0.0024 myristic acid + 0.0001 nervonic acid + 0.0001 nonadecylic acid + 0.4226 oleate + 0.0001 omega-3-arachidonic acid + 0.12 palmitate + 0.0229 palmitolate + 0.0001 pentadecylic acid + 0.0001 physeteric acid + 0.0384 stearate + 0.0025 stearidonic acid + 0.0001 tricosanoic acid + 0.0001 tridecylic acid + 0.0001 ximenic acid in the cytosol. MAR00686, no gene assigned. PMID 16137923.
- fatty acid-LD-TG3 pool (liver tissue) → 0.0001 (10Z)-heptadecenoic acid + 0.0001 (11Z,14Z)-eicosadienoic acid + 0.0001 (11Z,14Z,17Z)-eicosatrienoic acid + 0.0001 (13Z)-eicosenoic acid + 0.0001 (13Z)-octadecenoic acid + 0.0001 (13Z,16Z)-docosadienoic acid + 0.0011 (4Z,7Z,10Z,13Z,16Z)-DPA + 0.0001 (6Z,9Z)-octadecadienoic acid + 0.0001 (6Z,9Z,12Z,15Z,18Z)-TPA + 0.0001 (6Z,9Z,12Z,15Z,18Z,21Z)-THA + 0.0001 (7Z)-octadecenoic acid + 0.0001 (7Z)-tetradecenoic acid + 0.0001 (9E)-tetradecenoic acid + 0.0001 (9Z,12Z,15Z,18Z)-TTA + 0.0001 (9Z,12Z,15Z,18Z,21Z)-TPA + 0.0001 10,13,16,19-docosatetraenoic acid + 0.0001 10,13,16-docosatriynoic acid + 0.0001 12,15,18,21-tetracosatetraenoic acid + 0.0001 13,16,19-docosatrienoic acid + 0.0001 7-palmitoleic acid + 0.0001 8,11-eicosadienoic acid + 0.0001 9-eicosenoic acid + 0.0001 9-heptadecylenic acid + 0.0022 adrenic acid + 0.0264 arachidonate + 0.0001 behenic acid + 0.0001 cerotic acid + 0.0001 cis-cetoleic acid + 0.0001 cis-erucic acid + 0.0001 cis-gondoic acid + 0.0194 cis-vaccenic acid + 0.0221 DHA + 0.0141 dihomo-gamma-linolenate + 0.0038 DPA + 0.0001 eicosanoate + 0.0001 elaidate + 0.0035 EPA + 0.0081 gamma-linolenate + 0.0001 heneicosanoic acid + 0.0001 lauric acid + 0.0001 lignocerate + 0.278 linoleate + 0.0023 linolenate + 0.0001 margaric acid + 0.0001 mead acid + 0.003 myristic acid + 0.0001 nervonic acid + 0.0001 nonadecylic acid + 0.4519 oleate + 0.0001 omega-3-arachidonic acid + 0.0849 palmitate + 0.014 palmitolate + 0.0001 pentadecylic acid + 0.0001 physeteric acid + 0.0584 stearate + 0.0026 stearidonic acid + 0.0001 tricosanoic acid + 0.0001 tridecylic acid + 0.0001 ximenic acid in the cytosol. MAR00687, no gene assigned. PMID 16137923.
- fatty acid-LD-PE pool (liver tissue) → 0.0005 (10Z)-heptadecenoic acid + 0.0005 (11Z,14Z)-eicosadienoic acid + 0.0005 (11Z,14Z,17Z)-eicosatrienoic acid + 0.0005 (13Z)-eicosenoic acid + 0.0005 (13Z)-octadecenoic acid + 0.0005 (13Z,16Z)-docosadienoic acid + 0.0052 (4Z,7Z,10Z,13Z,16Z)-DPA + 0.0005 (6Z,9Z)-octadecadienoic acid + 0.0005 (6Z,9Z,12Z,15Z,18Z)-TPA + 0.0005 (6Z,9Z,12Z,15Z,18Z,21Z)-THA + 0.0005 (7Z)-octadecenoic acid + 0.0005 (7Z)-tetradecenoic acid + 0.0005 (9E)-tetradecenoic acid + 0.0005 (9Z,12Z,15Z,18Z)-TTA + 0.0005 (9Z,12Z,15Z,18Z,21Z)-TPA + 0.0005 10,13,16,19-docosatetraenoic acid + 0.0005 10,13,16-docosatriynoic acid + 0.0005 12,15,18,21-tetracosatetraenoic acid + 0.0005 13,16,19-docosatrienoic acid + 0.0005 7-palmitoleic acid + 0.0005 8,11-eicosadienoic acid + 0.0005 9-eicosenoic acid + 0.0005 9-heptadecylenic acid + 0.0007 adrenic acid + 0.2125 arachidonate + 0.0005 behenic acid + 0.0005 cerotic acid + 0.0005 cis-cetoleic acid + 0.0005 cis-erucic acid + 0.0005 cis-gondoic acid + 0.0285 cis-vaccenic acid + 0.0459 DHA + 0.0411 dihomo-gamma-linolenate + 0.0067 DPA + 0.0005 eicosanoate + 0.0005 elaidate + 0.0221 EPA + 0.0011 gamma-linolenate + 0.0005 heneicosanoic acid + 0.0005 lauric acid + 0.0005 lignocerate + 0.1312 linoleate + 0.0166 linolenate + 0.0005 margaric acid + 0.0005 mead acid + 0.0319 myristic acid + 0.0005 nervonic acid + 0.0005 nonadecylic acid + 0.0619 oleate + 0.0163 omega-3-arachidonic acid + 0.1243 palmitate + 0.0327 palmitolate + 0.0005 pentadecylic acid + 0.0005 physeteric acid + 0.1983 stearate + 0.0025 stearidonic acid + 0.0005 tricosanoic acid + 0.0005 tridecylic acid + 0.0005 ximenic acid in the cytosol. MAR00689, no gene assigned. PMID 16137923.
- fatty acid-LD-PS pool (liver tissue) → 0.0005 (10Z)-heptadecenoic acid + 0.0005 (11Z,14Z)-eicosadienoic acid + 0.0005 (11Z,14Z,17Z)-eicosatrienoic acid + 0.0005 (13Z)-eicosenoic acid + 0.0005 (13Z)-octadecenoic acid + 0.0005 (13Z,16Z)-docosadienoic acid + 0.0055 (4Z,7Z,10Z,13Z,16Z)-DPA + 0.0005 (6Z,9Z)-octadecadienoic acid + 0.0005 (6Z,9Z,12Z,15Z,18Z)-TPA + 0.0005 (6Z,9Z,12Z,15Z,18Z,21Z)-THA + 0.0005 (7Z)-octadecenoic acid + 0.0005 (7Z)-tetradecenoic acid + 0.0005 (9E)-tetradecenoic acid + 0.0005 (9Z,12Z,15Z,18Z)-TTA + 0.0005 (9Z,12Z,15Z,18Z,21Z)-TPA + 0.0005 10,13,16,19-docosatetraenoic acid + 0.0005 10,13,16-docosatriynoic acid + 0.0005 12,15,18,21-tetracosatetraenoic acid + 0.0005 13,16,19-docosatrienoic acid + 0.0005 7-palmitoleic acid + 0.0005 8,11-eicosadienoic acid + 0.0005 9-eicosenoic acid + 0.0005 9-heptadecylenic acid + 0.0043 adrenic acid + 0.2005 arachidonate + 0.0005 behenic acid + 0.0005 cerotic acid + 0.0005 cis-cetoleic acid + 0.0005 cis-erucic acid + 0.0005 cis-gondoic acid + 0.0131 cis-vaccenic acid + 0.0931 DHA + 0.0089 dihomo-gamma-linolenate + 0.0329 DPA + 0.0005 eicosanoate + 0.0005 elaidate + 0.0286 EPA + 0.0011 gamma-linolenate + 0.0005 heneicosanoic acid + 0.0005 lauric acid + 0.0005 lignocerate + 0.0177 linoleate + 0.0035 linolenate + 0.0005 margaric acid + 0.0005 mead acid + 0.0055 myristic acid + 0.0005 nervonic acid + 0.0005 nonadecylic acid + 0.0323 oleate + 0.0174 omega-3-arachidonic acid + 0.0337 palmitate + 0.0058 palmitolate + 0.0005 pentadecylic acid + 0.0005 physeteric acid + 0.4731 stearate + 0.0025 stearidonic acid + 0.0005 tricosanoic acid + 0.0005 tridecylic acid + 0.0005 ximenic acid in the cytosol. MAR00690, no gene assigned. PMID 16137923.
- fatty acid-LD-PI pool (liver tissue) → 0.0005 (10Z)-heptadecenoic acid + 0.0005 (11Z,14Z)-eicosadienoic acid + 0.0005 (11Z,14Z,17Z)-eicosatrienoic acid + 0.0005 (13Z)-eicosenoic acid + 0.0005 (13Z)-octadecenoic acid + 0.0005 (13Z,16Z)-docosadienoic acid + 0.0124 (4Z,7Z,10Z,13Z,16Z)-DPA + 0.0005 (6Z,9Z)-octadecadienoic acid + 0.0005 (6Z,9Z,12Z,15Z,18Z)-TPA + 0.0005 (6Z,9Z,12Z,15Z,18Z,21Z)-THA + 0.0005 (7Z)-octadecenoic acid + 0.0005 (7Z)-tetradecenoic acid + 0.0005 (9E)-tetradecenoic acid + 0.0005 (9Z,12Z,15Z,18Z)-TTA + 0.0005 (9Z,12Z,15Z,18Z,21Z)-TPA + 0.0005 10,13,16,19-docosatetraenoic acid + 0.0005 10,13,16-docosatriynoic acid + 0.0005 12,15,18,21-tetracosatetraenoic acid + 0.0005 13,16,19-docosatrienoic acid + 0.0005 7-palmitoleic acid + 0.0005 8,11-eicosadienoic acid + 0.0005 9-eicosenoic acid + 0.0005 9-heptadecylenic acid + 0.0031 adrenic acid + 0.2118 arachidonate + 0.0005 behenic acid + 0.0005 cerotic acid + 0.0005 cis-cetoleic acid + 0.0005 cis-erucic acid + 0.0005 cis-gondoic acid + 0.0266 cis-vaccenic acid + 0.0269 DHA + 0.0228 dihomo-gamma-linolenate + 0.0101 DPA + 0.0005 eicosanoate + 0.0005 elaidate + 0.0043 EPA + 0.0012 gamma-linolenate + 0.0005 heneicosanoic acid + 0.0005 lauric acid + 0.0005 lignocerate + 0.0678 linoleate + 0.0019 linolenate + 0.0005 margaric acid + 0.0005 mead acid + 0.0056 myristic acid + 0.0005 nervonic acid + 0.0005 nonadecylic acid + 0.136 oleate + 0.0179 omega-3-arachidonic acid + 0.0678 palmitate + 0.0053 palmitolate + 0.0005 pentadecylic acid + 0.0005 physeteric acid + 0.3553 stearate + 0.0027 stearidonic acid + 0.0005 tricosanoic acid + 0.0005 tridecylic acid + 0.0005 ximenic acid in the cytosol. MAR00691, no gene assigned. PMID 16137923.
- 4(R)-hydroxy-dodec-(6Z)-enoate + CoA → (2E)-dodecenoyl-CoA + H+ + O2 in the mitochondria. MAR01185, no gene assigned.
- 4(S)-hydroxy-dodec-(6Z)-enoate + CoA → (2E)-dodecenoyl-CoA + H+ + O2 in the mitochondria. MAR01227, no gene assigned.
- HDL remnant → 2 apoA1 + 30 H+ + 90 PC-LD pool + 25 PE-LD pool + 30 PS-LD pool + 75 SM pool in the lysosome. MAR05233, no gene assigned.
- 2 apoA1 + 20 cholesterol + 160 cholesterol-ester pool + 30 H+ + 90 PC-LD pool + 25 PE-LD pool + 30 PS-LD pool + 75 SM pool → HDL in the endoplasmic reticulum. MAR05234, no gene assigned.
- LDL remnant → 25 2-lysolecithin pool + apoB100 + 110 CDP-diacylglycerol-LD-PI pool + 220 H+ + 425 PC-LD pool + 30 PE-LD pool + 160 SM pool in the lysosome. MAR05238, no gene assigned.
- 25 2-lysolecithin pool + apoB100 + 110 CDP-diacylglycerol-LD-PI pool + 680 cholesterol + 1515 cholesterol-ester pool + 220 H+ + 425 PC-LD pool + 30 PE-LD pool + 160 SM pool → LDL in the endoplasmic reticulum. MAR05239, no gene assigned.
- VLDL remnant → 165 2-lysolecithin pool + apoB100 + 7 apoE + 500 cholesterol + 1645 cholesterol-ester pool + H+ + 2165 PC-LD pool + 185 PE-LD pool + PI pool + 755 SM pool in the lysosome. MAR05243, no gene assigned.
- cholesterol-ester pool ⇌ 0.0004 cholesterol-ester-10,13,16,19-docosa + 0.0004 cholesterol-ester-10,13,16-docosa + 0.0004 cholesterol-ester-10-hepta + 0.0004 cholesterol-ester-11,14,17-eico + 0.0004 cholesterol-ester-11,14-eicosa + 0.0004 cholesterol-ester-11-docose + 0.0004 cholesterol-ester-11-eico + 0.0004 cholesterol-ester-12,15,18,21-tetracosa + 0.0004 cholesterol-ester-13,16,19-doco + 0.0004 cholesterol-ester-13,16-docosa + 0.0004 cholesterol-ester-13-docose + 0.0004 cholesterol-ester-13-eicose + 0.0004 cholesterol-ester-13-octade + 0.0004 cholesterol-ester-15-tetra + 0.0278 cholesterol-ester-4,7,10,13,16,19-doco + 0.0038 cholesterol-ester-4,7,10,13,16-docosa + 0.0116 cholesterol-ester-5,8,11,14,17-eico + 0.0004 cholesterol-ester-5,8,11-eico + 0.0004 cholesterol-ester-5-tetra + 0.0004 cholesterol-ester-6,9,12,15,18,21-tetra + 0.0004 cholesterol-ester-6,9,12,15,18-tetraco + 0.0025 cholesterol-ester-6,9,12,15-octa + 0.0004 cholesterol-ester-6,9-octa + 0.0059 cholesterol-ester-7,10,13,16,19-docosa + 0.0014 cholesterol-ester-7,10,13,16-docosa + 0.0004 cholesterol-ester-7-hexa + 0.0004 cholesterol-ester-7-octade + 0.0004 cholesterol-ester-7-tetrade + 0.0115 cholesterol-ester-8,11,14,17-eico + 0.0004 cholesterol-ester-8,11-eico + 0.0004 cholesterol-ester-9,12,15,18,21-tetra + 0.0004 cholesterol-ester-9,12,15,18-tetraco + 0.0004 cholesterol-ester-9-eicose + 0.0004 cholesterol-ester-9-heptade + 0.0004 cholesterol-ester-9-octa + 0.0004 cholesterol-ester-9-tetrade + 0.1083 cholesterol-ester-arach + 0.025 cholesterol-ester-cis-vac + 0.0215 cholesterol-ester-dihomo-gamma + 0.0004 cholesterol-ester-docosa + 0.0004 cholesterol-ester-eico + 0.0029 cholesterol-ester-gamma-lin + 0.0004 cholesterol-ester-heneico + 0.0004 cholesterol-ester-hepta + 0.0004 cholesterol-ester-hexacosa + 0.0004 cholesterol-ester-hexecose + 0.0004 cholesterol-ester-laur + 0.1915 cholesterol-ester-lin + 0.0084 cholesterol-ester-linolen + 0.0133 cholesterol-ester-myrist + 0.0004 cholesterol-ester-nanode + 0.1545 cholesterol-ester-ol + 0.222 cholesterol-ester-palm + 0.0219 cholesterol-ester-palmn + 0.0004 cholesterol-ester-penta + 0.1498 cholesterol-ester-stea + 0.0004 cholesterol-ester-tetraco + 0.0004 cholesterol-ester-trico + 0.0004 cholesterol-ester-tridec in the lysosome. cholesterol-ester pool formation and breakdown, no gene assigned.
- 165 2-lysolecithin pool + apoB100 + 7 apoE + 500 cholesterol + 1645 cholesterol-ester pool + H+ + 2165 PC-LD pool + 185 PE-LD pool + PI pool + 755 SM pool + 10385 TAG-VLDL pool → VLDL in the endoplasmic reticulum. MAR05244, no gene assigned.
- chylomicron remnant → 2-lysolecithin pool + apoB48 + apoE + 2 cholesterol + 3 cholesterol-ester pool + 2 H+ + PC-LD pool + PE-LD pool + PI pool + PS-LD pool + SM pool + 90 TAG-chylomicron pool in the lysosome. MAR05247, no gene assigned.
- fatty acid-LD-PC pool (liver tissue) → 0.0005 (10Z)-heptadecenoic acid + 0.0005 (11Z,14Z)-eicosadienoic acid + 0.0005 (11Z,14Z,17Z)-eicosatrienoic acid + 0.0005 (13Z)-eicosenoic acid + 0.0005 (13Z)-octadecenoic acid + 0.0005 (13Z,16Z)-docosadienoic acid + 0.0039 (4Z,7Z,10Z,13Z,16Z)-DPA + 0.0005 (6Z,9Z)-octadecadienoic acid + 0.0005 (6Z,9Z,12Z,15Z,18Z)-TPA + 0.0005 (6Z,9Z,12Z,15Z,18Z,21Z)-THA + 0.0005 (7Z)-octadecenoic acid + 0.0005 (7Z)-tetradecenoic acid + 0.0005 (9E)-tetradecenoic acid + 0.0005 (9Z,12Z,15Z,18Z)-TTA + 0.0005 (9Z,12Z,15Z,18Z,21Z)-TPA + 0.0005 10,13,16,19-docosatetraenoic acid + 0.0005 10,13,16-docosatriynoic acid + 0.0005 12,15,18,21-tetracosatetraenoic acid + 0.0005 13,16,19-docosatrienoic acid + 0.0005 7-palmitoleic acid + 0.0005 8,11-eicosadienoic acid + 0.0005 9-eicosenoic acid + 0.0005 9-heptadecylenic acid + 0.0011 adrenic acid + 0.0709 arachidonate + 0.0005 behenic acid + 0.0005 cerotic acid + 0.0005 cis-cetoleic acid + 0.0005 cis-erucic acid + 0.0005 cis-gondoic acid + 0.0271 cis-vaccenic acid + 0.0252 DHA + 0.0228 dihomo-gamma-linolenate + 0.0056 DPA + 0.0005 eicosanoate + 0.0005 elaidate + 0.0109 EPA + 0.0036 gamma-linolenate + 0.0005 heneicosanoic acid + 0.0005 lauric acid + 0.0005 lignocerate + 0.2479 linoleate + 0.0047 linolenate + 0.0005 margaric acid + 0.0005 mead acid + 0.0054 myristic acid + 0.0005 nervonic acid + 0.0005 nonadecylic acid + 0.1143 oleate + 0.0178 omega-3-arachidonic acid + 0.2781 palmitate + 0.0105 palmitolate + 0.0005 pentadecylic acid + 0.0005 physeteric acid + 0.1271 stearate + 0.0026 stearidonic acid + 0.0005 tricosanoic acid + 0.0005 tridecylic acid + 0.0005 ximenic acid in the endoplasmic reticulum. MAR05257, no gene assigned. PMID 16137923.
- fatty acid pool ⇌ 0.0004 (10Z)-heptadecenoic acid + 0.0004 (11Z,14Z)-eicosadienoic acid + 0.0004 (11Z,14Z,17Z)-eicosatrienoic acid + 0.0004 (13Z)-eicosenoic acid + 0.0004 (13Z)-octadecenoic acid + 0.0004 (13Z,16Z)-docosadienoic acid + 0.0038 (4Z,7Z,10Z,13Z,16Z)-DPA + 0.0004 (6Z,9Z)-octadecadienoic acid + 0.0004 (6Z,9Z,12Z,15Z,18Z)-TPA + 0.0004 (6Z,9Z,12Z,15Z,18Z,21Z)-THA + 0.0004 (7Z)-octadecenoic acid + 0.0004 (7Z)-tetradecenoic acid + 0.0004 (9E)-tetradecenoic acid + 0.0004 (9Z,12Z,15Z,18Z)-TTA + 0.0004 (9Z,12Z,15Z,18Z,21Z)-TPA + 0.0004 10,13,16,19-docosatetraenoic acid + 0.0004 10,13,16-docosatriynoic acid + 0.0004 12,15,18,21-tetracosatetraenoic acid + 0.0004 13,16,19-docosatrienoic acid + 0.0004 7-palmitoleic acid + 0.0004 8,11-eicosadienoic acid + 0.0004 9-eicosenoic acid + 0.0004 9-heptadecylenic acid + 0.0014 adrenic acid + 0.1083 arachidonate + 0.0004 behenic acid + 0.0004 cerotic acid + 0.0004 cis-cetoleic acid + 0.0004 cis-erucic acid + 0.0004 cis-gondoic acid + 0.025 cis-vaccenic acid + 0.0278 DHA + 0.0215 dihomo-gamma-linolenate + 0.0059 DPA + 0.0004 eicosanoate + 0.0004 elaidate + 0.0116 EPA + 0.0029 gamma-linolenate + 0.0004 heneicosanoic acid + 0.0004 lauric acid + 0.0004 lignocerate + 0.1915 linoleate + 0.0084 linolenate + 0.0004 margaric acid + 0.0004 mead acid + 0.0133 myristic acid + 0.0004 nervonic acid + 0.0004 nonadecylic acid + 0.1545 oleate + 0.0115 omega-3-arachidonic acid + 0.222 palmitate + 0.0219 palmitolate + 0.0004 pentadecylic acid + 0.0004 physeteric acid + 0.1498 stearate + 0.0025 stearidonic acid + 0.0004 tricosanoic acid + 0.0004 tridecylic acid + 0.0004 ximenic acid in the endoplasmic reticulum. Fatty acid pool formation and breakdown, no gene assigned.
- TAG-extraction → 0.5 TAG-chylomicron pool + 0.5 TAG-VLDL pool in the extracellular. MAR09022, no gene assigned.
- 0.19 1,2-diacylglycerol-LD-TAG pool + 0.0014 1-acyl-PE pool + 0.0024 1-radyl-2-acyl-sn-glycero-3-phosphocholine + 0.0006 2-lysolecithin pool + 0.005 cholesterol + 0.34 cholesterol-ester pool + 0.0008 O-1-alk-1-enyl-2-acyl-sn-glycero-3-phosphoethanolamine + 0.0092 PC-LD pool + 0.0034 PE-LD pool + 0.0016 PI pool + 0.0002 PS-LD pool + 0.0004 SM pool + 0.44 TAG-LD pool + 0.005 fatty acid pool → lipid droplet in the cytosol. MAR00031, encoded by V3C99_005029.
- 1-acylglycerol-3P pool ⇌ 0.0004 1-acylglycerol-3P-10,13,16,19-doco + 0.0004 1-acylglycerol-3P-10,13,16-docosa + 0.0004 1-acylglycerol-3P-10-heptade + 0.0004 1-acylglycerol-3P-11,14,17-eico + 0.0004 1-acylglycerol-3P-11,14-eicosa + 0.0004 1-acylglycerol-3P-11-docose + 0.0004 1-acylglycerol-3P-11-eico + 0.0004 1-acylglycerol-3P-12,15,18,21-tetra + 0.0004 1-acylglycerol-3P-13,16,19-doco + 0.0004 1-acylglycerol-3P-13,16-docosa + 0.0004 1-acylglycerol-3P-13-docose + 0.0004 1-acylglycerol-3P-13-eicose + 0.0004 1-acylglycerol-3P-13-octade + 0.0004 1-acylglycerol-3P-15-tetra + 0.0278 1-acylglycerol-3P-4,7,10,13,16,19-doco + 0.0038 1-acylglycerol-3P-4,7,10,13,16-docosa + 0.0116 1-acylglycerol-3P-5,8,11,14,17-eico + 0.0004 1-acylglycerol-3P-5,8,11-eico + 0.0004 1-acylglycerol-3P-5-tetrade + 0.0004 1-acylglycerol-3P-6,9,12,15,18,21-tetra + 0.0004 1-acylglycerol-3P-6,9,12,15,18-tetraco + 0.0025 1-acylglycerol-3P-6,9,12,15-octa + 0.0004 1-acylglycerol-3P-6,9-octa + 0.0059 1-acylglycerol-3P-7,10,13,16,19-docosa + 0.0014 1-acylglycerol-3P-7,10,13,16-docosa + 0.0004 1-acylglycerol-3P-7-hexade + 0.0004 1-acylglycerol-3P-7-octade + 0.0004 1-acylglycerol-3P-7-tetrade + 0.0115 1-acylglycerol-3P-8,11,14,17-eico + 0.0004 1-acylglycerol-3P-8,11-eico + 0.0004 1-acylglycerol-3P-9,12,15,18,21-tetra + 0.0004 1-acylglycerol-3P-9,12,15,18-tetraco + 0.0004 1-acylglycerol-3P-9-eicose + 0.0004 1-acylglycerol-3P-9-heptade + 0.0004 1-acylglycerol-3P-9-octade + 0.0004 1-acylglycerol-3P-9-tetrade + 0.1083 1-acylglycerol-3P-arach + 0.025 1-acylglycerol-3P-cis-vac + 0.0215 1-acylglycerol-3P-dihomo-gamma + 0.0004 1-acylglycerol-3P-docosa + 0.0004 1-acylglycerol-3P-eico + 0.0029 1-acylglycerol-3P-gamma-lin + 0.0004 1-acylglycerol-3P-heneico + 0.0004 1-acylglycerol-3P-heptade + 0.0004 1-acylglycerol-3P-hexacosa + 0.0004 1-acylglycerol-3P-hexecose + 0.0004 1-acylglycerol-3P-laur + 0.1915 1-acylglycerol-3P-lin + 0.0084 1-acylglycerol-3P-linolen + 0.0133 1-acylglycerol-3P-myrist + 0.0004 1-acylglycerol-3P-nanode + 0.1545 1-acylglycerol-3P-ol + 0.222 1-acylglycerol-3P-palm + 0.0219 1-acylglycerol-3P-palmn + 0.0004 1-acylglycerol-3P-pentade + 0.1498 1-acylglycerol-3P-stea + 0.0004 1-acylglycerol-3P-tetraco + 0.0004 1-acylglycerol-3P-trico + 0.0004 1-acylglycerol-3P-tridec in the cytosol. 1-acylglycerol-3-phosphate pool formation and breakdown, no gene assigned.
- 0.0001 1-acylglycerol-3P-10,13,16,19-doco + 0.0001 1-acylglycerol-3P-10,13,16-docosa + 0.0001 1-acylglycerol-3P-10-heptade + 0.0001 1-acylglycerol-3P-11,14,17-eico + 0.0001 1-acylglycerol-3P-11,14-eicosa + 0.0001 1-acylglycerol-3P-11-docose + 0.0001 1-acylglycerol-3P-11-eico + 0.0001 1-acylglycerol-3P-12,15,18,21-tetra + 0.0001 1-acylglycerol-3P-13,16,19-doco + 0.0001 1-acylglycerol-3P-13,16-docosa + 0.0001 1-acylglycerol-3P-13-docose + 0.0001 1-acylglycerol-3P-13-eicose + 0.0001 1-acylglycerol-3P-13-octade + 0.0001 1-acylglycerol-3P-15-tetra + 0.0005 1-acylglycerol-3P-4,7,10,13,16,19-doco + 0.0001 1-acylglycerol-3P-4,7,10,13,16-docosa + 0.0013 1-acylglycerol-3P-5,8,11,14,17-eico + 0.0001 1-acylglycerol-3P-5,8,11-eico + 0.0001 1-acylglycerol-3P-5-tetrade + 0.0001 1-acylglycerol-3P-6,9,12,15,18,21-tetra + 0.0001 1-acylglycerol-3P-6,9,12,15,18-tetraco + 0.0028 1-acylglycerol-3P-6,9,12,15-octa + 0.0001 1-acylglycerol-3P-6,9-octa + 0.0017 1-acylglycerol-3P-7,10,13,16,19-docosa + 0.0001 1-acylglycerol-3P-7,10,13,16-docosa + 0.0286 1-acylglycerol-3P-7-hexade + 0.0001 1-acylglycerol-3P-7-octade + 0.0001 1-acylglycerol-3P-7-tetrade + 0.0001 1-acylglycerol-3P-8,11,14,17-eico + 0.0001 1-acylglycerol-3P-8,11-eico + 0.0001 1-acylglycerol-3P-9,12,15,18,21-tetra + 0.0001 1-acylglycerol-3P-9,12,15,18-tetraco + 0.0001 1-acylglycerol-3P-9-eicose + 0.0001 1-acylglycerol-3P-9-heptade + 0.0001 1-acylglycerol-3P-9-octade + 0.0001 1-acylglycerol-3P-9-tetrade + 0.0024 1-acylglycerol-3P-arach + 0.0208 1-acylglycerol-3P-cis-vac + 0.0013 1-acylglycerol-3P-dihomo-gamma + 0.0001 1-acylglycerol-3P-docosa + 0.0001 1-acylglycerol-3P-eico + 0.0048 1-acylglycerol-3P-gamma-lin + 0.0001 1-acylglycerol-3P-heneico + 0.0001 1-acylglycerol-3P-heptade + 0.0001 1-acylglycerol-3P-hexacosa + 0.0001 1-acylglycerol-3P-hexecose + 0.0001 1-acylglycerol-3P-laur + 0.0741 1-acylglycerol-3P-lin + 0.0037 1-acylglycerol-3P-linolen + 0.0096 1-acylglycerol-3P-myrist + 0.0001 1-acylglycerol-3P-nanode + 0.122 1-acylglycerol-3P-ol + 0.64 1-acylglycerol-3P-palm + 0.0001 1-acylglycerol-3P-palmn + 0.0001 1-acylglycerol-3P-pentade + 0.082 1-acylglycerol-3P-stea + 0.0001 1-acylglycerol-3P-tetraco + 0.0001 1-acylglycerol-3P-trico + 0.0001 1-acylglycerol-3P-tridec → 1-acylglycerol-3P-LD-TG1 pool (liver tissue) in the cytosol. MAR00555, no gene assigned. PMID 16137923.
- 0.0005 1-acylglycerol-3P-10,13,16,19-doco + 0.0005 1-acylglycerol-3P-10,13,16-docosa + 0.0005 1-acylglycerol-3P-10-heptade + 0.0005 1-acylglycerol-3P-11,14,17-eico + 0.0005 1-acylglycerol-3P-11,14-eicosa + 0.0005 1-acylglycerol-3P-11-docose + 0.0005 1-acylglycerol-3P-11-eico + 0.0005 1-acylglycerol-3P-12,15,18,21-tetra + 0.0005 1-acylglycerol-3P-13,16,19-doco + 0.0005 1-acylglycerol-3P-13,16-docosa + 0.0005 1-acylglycerol-3P-13-docose + 0.0005 1-acylglycerol-3P-13-eicose + 0.0005 1-acylglycerol-3P-13-octade + 0.0005 1-acylglycerol-3P-15-tetra + 0.0252 1-acylglycerol-3P-4,7,10,13,16,19-doco + 0.0039 1-acylglycerol-3P-4,7,10,13,16-docosa + 0.0109 1-acylglycerol-3P-5,8,11,14,17-eico + 0.0005 1-acylglycerol-3P-5,8,11-eico + 0.0005 1-acylglycerol-3P-5-tetrade + 0.0005 1-acylglycerol-3P-6,9,12,15,18,21-tetra + 0.0005 1-acylglycerol-3P-6,9,12,15,18-tetraco + 0.0026 1-acylglycerol-3P-6,9,12,15-octa + 0.0005 1-acylglycerol-3P-6,9-octa + 0.0056 1-acylglycerol-3P-7,10,13,16,19-docosa + 0.0011 1-acylglycerol-3P-7,10,13,16-docosa + 0.0105 1-acylglycerol-3P-7-hexade + 0.0005 1-acylglycerol-3P-7-octade + 0.0005 1-acylglycerol-3P-7-tetrade + 0.0178 1-acylglycerol-3P-8,11,14,17-eico + 0.0005 1-acylglycerol-3P-8,11-eico + 0.0005 1-acylglycerol-3P-9,12,15,18,21-tetra + 0.0005 1-acylglycerol-3P-9,12,15,18-tetraco + 0.0005 1-acylglycerol-3P-9-eicose + 0.0005 1-acylglycerol-3P-9-heptade + 0.0005 1-acylglycerol-3P-9-octade + 0.0005 1-acylglycerol-3P-9-tetrade + 0.0709 1-acylglycerol-3P-arach + 0.0271 1-acylglycerol-3P-cis-vac + 0.0228 1-acylglycerol-3P-dihomo-gamma + 0.0005 1-acylglycerol-3P-docosa + 0.0005 1-acylglycerol-3P-eico + 0.0036 1-acylglycerol-3P-gamma-lin + 0.0005 1-acylglycerol-3P-heneico + 0.0005 1-acylglycerol-3P-heptade + 0.0005 1-acylglycerol-3P-hexacosa + 0.0005 1-acylglycerol-3P-hexecose + 0.0005 1-acylglycerol-3P-laur + 0.2479 1-acylglycerol-3P-lin + 0.0047 1-acylglycerol-3P-linolen + 0.0054 1-acylglycerol-3P-myrist + 0.0005 1-acylglycerol-3P-nanode + 0.1143 1-acylglycerol-3P-ol + 0.2781 1-acylglycerol-3P-palm + 0.0005 1-acylglycerol-3P-palmn + 0.0005 1-acylglycerol-3P-pentade + 0.1271 1-acylglycerol-3P-stea + 0.0005 1-acylglycerol-3P-tetraco + 0.0005 1-acylglycerol-3P-trico + 0.0005 1-acylglycerol-3P-tridec → 1-acylglycerol-3P-LD-PC pool (liver tissue) in the cytosol. MAR00556, no gene assigned. PMID 16137924.
- 0.0005 1-acylglycerol-3P-10,13,16,19-doco + 0.0005 1-acylglycerol-3P-10,13,16-docosa + 0.0005 1-acylglycerol-3P-10-heptade + 0.0005 1-acylglycerol-3P-11,14,17-eico + 0.0005 1-acylglycerol-3P-11,14-eicosa + 0.0005 1-acylglycerol-3P-11-docose + 0.0005 1-acylglycerol-3P-11-eico + 0.0005 1-acylglycerol-3P-12,15,18,21-tetra + 0.0005 1-acylglycerol-3P-13,16,19-doco + 0.0005 1-acylglycerol-3P-13,16-docosa + 0.0005 1-acylglycerol-3P-13-docose + 0.0005 1-acylglycerol-3P-13-eicose + 0.0005 1-acylglycerol-3P-13-octade + 0.0005 1-acylglycerol-3P-15-tetra + 0.0459 1-acylglycerol-3P-4,7,10,13,16,19-doco + 0.0052 1-acylglycerol-3P-4,7,10,13,16-docosa + 0.0221 1-acylglycerol-3P-5,8,11,14,17-eico + 0.0005 1-acylglycerol-3P-5,8,11-eico + 0.0005 1-acylglycerol-3P-5-tetrade + 0.0005 1-acylglycerol-3P-6,9,12,15,18,21-tetra + 0.0005 1-acylglycerol-3P-6,9,12,15,18-tetraco + 0.0025 1-acylglycerol-3P-6,9,12,15-octa + 0.0005 1-acylglycerol-3P-6,9-octa + 0.0067 1-acylglycerol-3P-7,10,13,16,19-docosa + 0.0007 1-acylglycerol-3P-7,10,13,16-docosa + 0.0327 1-acylglycerol-3P-7-hexade + 0.0005 1-acylglycerol-3P-7-octade + 0.0005 1-acylglycerol-3P-7-tetrade + 0.0163 1-acylglycerol-3P-8,11,14,17-eico + 0.0005 1-acylglycerol-3P-8,11-eico + 0.0005 1-acylglycerol-3P-9,12,15,18,21-tetra + 0.0005 1-acylglycerol-3P-9,12,15,18-tetraco + 0.0005 1-acylglycerol-3P-9-eicose + 0.0005 1-acylglycerol-3P-9-heptade + 0.0005 1-acylglycerol-3P-9-octade + 0.0005 1-acylglycerol-3P-9-tetrade + 0.2125 1-acylglycerol-3P-arach + 0.0285 1-acylglycerol-3P-cis-vac + 0.0411 1-acylglycerol-3P-dihomo-gamma + 0.0005 1-acylglycerol-3P-docosa + 0.0005 1-acylglycerol-3P-eico + 0.0011 1-acylglycerol-3P-gamma-lin + 0.0005 1-acylglycerol-3P-heneico + 0.0005 1-acylglycerol-3P-heptade + 0.0005 1-acylglycerol-3P-hexacosa + 0.0005 1-acylglycerol-3P-hexecose + 0.0005 1-acylglycerol-3P-laur + 0.1312 1-acylglycerol-3P-lin + 0.0166 1-acylglycerol-3P-linolen + 0.0319 1-acylglycerol-3P-myrist + 0.0005 1-acylglycerol-3P-nanode + 0.0619 1-acylglycerol-3P-ol + 0.1243 1-acylglycerol-3P-palm + 0.0005 1-acylglycerol-3P-palmn + 0.0005 1-acylglycerol-3P-pentade + 0.1983 1-acylglycerol-3P-stea + 0.0005 1-acylglycerol-3P-tetraco + 0.0005 1-acylglycerol-3P-trico + 0.0005 1-acylglycerol-3P-tridec → 1-acylglycerol-3P-LD-PE pool (liver tissue) in the cytosol. MAR00557, no gene assigned. PMID 16137925.